thallium nitrate
Mus musculus, Comparative Toxicogenomics Database, MeSH C042172

Thallium nitrate results in decreased expression of mRNA:
- Blnk, Ccr9, Cxcl12, Ebf1, Il7r, Kitl, Pax5, Rag1, Rag2, Tcf3 (PMID 37141935)

Thallium nitrate results in increased expression of mRNA:
- Flt3, Jak3, Spi1 (PMID 37141935)

Interactions in context:
- EGF protein inhibits the reaction [thallium nitrate analog results in increased expression of BAX protein] (PMID 27412756)
- EGF protein inhibits the reaction [thallium nitrate results in increased expression of BCL2 protein] (PMID 27412756)
- EGF protein inhibits the reaction [thallium nitrate analog results in increased activity of CASP3 protein] (PMID 27412756)
- EGF protein inhibits the reaction [thallium nitrate results in increased activity of CASP3 protein] (PMID 27412756)
- EGF protein inhibits the reaction [thallium nitrate analog results in increased activity of CASP8 protein] (PMID 27412756)
- EGF protein inhibits the reaction [thallium nitrate analog results in decreased expression of SOD2 protein] (PMID 27412756)
- EGF protein inhibits the reaction [thallium nitrate analog results in increased cleavage of PARP1 protein] (PMID 27412756)
- EGF protein inhibits the reaction [thallium nitrate analog results in increased expression of FAS protein] (PMID 27412756)
- EGF protein inhibits the reaction [thallium nitrate analog results in increased phosphorylation of TP53 protein] (PMID 27412756)
- EGF protein inhibits the reaction [thallium nitrate results in decreased expression of SOD2 protein] (PMID 27412756)
- EGF protein inhibits the reaction [thallium nitrate results in increased cleavage of PARP1 protein] (PMID 27412756)
- EGF protein inhibits the reaction [thallium nitrate results in increased phosphorylation of TP53 protein] (PMID 27412756)

Effects on cell and tissue processes:
- EGF protein inhibits the reaction [thallium nitrate analog results in increased apoptotic nuclear changes], in PC12 Cells (PMID 27412756)
- EGF protein inhibits the reaction [thallium nitrate results in increased apoptotic nuclear changes], in PC12 Cells (PMID 27412756)
- thallium nitrate affects lymphocyte homeostasis, in Spleen, Blood (PMID 37141935)
- thallium nitrate results in increased negative regulation of appetite, in Brain (PMID 37141935)
- EGF protein inhibits the reaction [thallium nitrate analog results in increased positive regulation of cellular senescence], in PC12 Cells (PMID 27412756)
- EGF protein inhibits the reaction [thallium nitrate results in increased positive regulation of ERK1 and ERK2 cascade], in PC12 Cells (PMID 27412756)
- EGF protein inhibits the reaction [thallium nitrate results in increased positive regulation of JNK cascade], in PC12 Cells (PMID 27412756)
- EGF protein inhibits the reaction [thallium nitrate analog results in decreased positive regulation of mitochondrial membrane potential], in PC12 Cells (PMID 27412756)
- EGF protein inhibits the reaction [thallium nitrate results in decreased positive regulation of mitochondrial membrane potential], in PC12 Cells (PMID 27412756)
- EGF protein inhibits the reaction [thallium nitrate results in increased positive regulation of p38MAPK cascade], in PC12 Cells (PMID 27412756)
- EGF protein inhibits the reaction [thallium nitrate analog results in increased positive regulation of reactive oxygen species biosynthetic process], in PC12 Cells (PMID 27412756)
- EGF protein inhibits the reaction [thallium nitrate results in increased positive regulation of reactive oxygen species biosynthetic process], in PC12 Cells (PMID 27412756)
